Predicted pathways of starch and sucrose metabolism in lotus cotyledons
Lotus Seeds: Current Molecular Biology Insights and Future Perspectives as a Prominent Biological Resource. Jia Xin, et al. Plants (Basel). 2026 Jan;15(1). PMC12788056, F2

Predicted pathways of starch and sucrose metabolism in lotus cotyledons. Glc, Glucose; Fru, Fructose; UDPGlc, UDP-glucose; Fru6P, Fructose 6-phosphate; Glc1P, Glucose 1-phosphate; Glc6P, Glucose 6-phosphate; ADPGlc, ADP-glucose; INV, Invertase; SuSy, Sucrose Synthase; HK, Hexokinase; FK, Fructose Kinase; PGI, Plastidial Phosphoglucose Isomerase; PGM, Plastidial Phosphoglucomutase; GPT, Glucose-Phosphate Transporter; AGPase, ADP-Glucose Pyrophosphorylase; GBSS, Granule-Bound Starch Synthase; SS, Soluble Starch Synthase; SBE, Starch Branching Enzyme; ISA, Isoamylase. The ★ symbol indicates reported functional genes
